Reaction: H2O + 2-Oxoglutaramate <-> NH3 + 2-Oxoglutarate (SABIO-RK)

Arabidopsis thaliana: omega-amidase (EC 3.5.1.3), NLP3 (Q8RUF8). Source: Identification and characterization of omega-amidase as an enzyme metabolically linked to asparagine transamination in Arabidopsis (PMID 24461228).
  - H2O + 2-Oxoglutaramate => NH3 + 2-Oxoglutarate; recombinant; pH 8.5, 30 °C; concentration(2-Oxoglutaramate) 0.001 to 0.01 M, Vmax/Km(2-Oxoglutaramate) 0.188 ± 0.005 katal M^-1 g^-1, concentration(unknown compound) 0.01 mg/ml, Km(2-Oxoglutaramate) 0.00443 ± 0.00015 M, Vmax 0.000836 ± 6e-06 katal g^-1
Rattus norvegicus: omega-amidase (EC 3.5.1.3). Source: Rat liver omega-amidase. Purification and properties (PMID 5114531).
  - 2-Oxoglutaramate + H2O => 2-Oxoglutarate + NH3; tissue liver; rate law Michaelis-Menten; pH 8, 30 °C; Vmax 0.0002667 mol s^-1 g^-1, Km(2-Oxoglutaramate) 0.0033 M, concentration(2-Oxoglutaramate) 0 to 0.005 M